Curated model of A. baumannii ATCC 19606 (BioModels MODEL2406250008): Ubiquinone and other terpenoid-quinone biosynthesis; rn01110 Biosynthesis of secondary metabolites
Organism: Acinetobacter baumannii ATCC 19606 = CIP 70.34 = JCM 6841
9 reactions and 22 genes.

- NADH + Menaquinone + H+ => NAD+ + Menaquinol in the cytoplasm. NADH:menaquinone oxidoreductase (EC 1.6.5.2), encoded by (PROKKA_00444 and PROKKA_00442 and PROKKA_00440 and PROKKA_00438 and PROKKA_00436 and PROKKA_00434 and PROKKA_00432 and PROKKA_00433 and PROKKA_00435 and PROKKA_00437 and PROKKA_00439 and PROKKA_00441 and PROKKA_00443 and (PROKKA_02088 or PROKKA_02802)) or PROKKA_01821.
- NADH + H+ + Phylloquinone <=> NAD+ + Phylloquinol in the cytoplasm. NADH:phylloquinone oxidoreductase (EC 1.6.5.2), encoded by PROKKA_01821.
- 2-Hexaprenyl-3-methyl-6-methoxy-1,4-benzoquinone + Oxygen + NADPH + H+ <=> 2-Hexaprenyl-3-methyl-5-hydroxy-6-methoxy-1,4-benzoquinone + NADP+ + H2O in the cytoplasm. Ubiquinone biosynthesis protein (EC 1.14.13.-), encoded by PROKKA_02509.
- 2-Octaprenylphenol + Oxygen + NADPH + H+ => 2-Octaprenyl-6-hydroxyphenol + NADP+ + H2O in the cytoplasm. ubiquinone biosynthesis protein (EC 1.14.13.-), encoded by PROKKA_00778.
- 2-Octaprenyl-6-hydroxyphenol + S-Adenosyl-L-methionine => 2-Octaprenyl-6-methoxyphenol + S-Adenosyl-L-homocysteine in the cytoplasm. S-adenosyl-L-methionine:3-(all-trans-octaprenyl)benzene-1,2-diol 2-O-methyltransferase (EC 2.1.1.222), encoded by PROKKA_01118.
- 2-Octaprenyl-6-methoxyphenol + Oxygen + NADPH => 2-Octaprenyl-6-methoxy-1,4-benzoquinone + NADP+ + H2O in the cytoplasm. 2-octaprenyl-6-methoxyphynol hydroxylase (EC 1.14.13.-), encoded by PROKKA_00011.
- 2-Octaprenyl-6-methoxy-1,4-benzoquinone + S-Adenosyl-L-methionine => 2-Octaprenyl-3-methyl-6-methoxy-1,4-benzoquinone + S-Adenosyl-L-homocysteine in the cytoplasm. R04990 (EC 2.1.1.201), encoded by PROKKA_00776.
- all-trans-Octaprenyl diphosphate + 4-Hydroxybenzoate => 3-Octaprenyl-4-hydroxybenzoate + Diphosphate in the cytoplasm. all-trans-octaprenyl-diphosphate:4-hydroxybenzoate 3-octaprenyltransferase (EC 2.5.1.39), encoded by PROKKA_02200.
- External [extracellular] <=> CO2 [cytoplasm]. CO2 permease (EC 4.1.1.90), no gene assigned.